PI3
Organism: Homo sapiens
Identifier: P19957
Protein name: Elafin

Regulation collected from pathway and interaction resources:
Signalling regulators without a cited paper, each activates PI3: ELANE [Wang]
FOXA2 (Hepatocyte nuclear factor 3-beta) induces transcription of PI3 [ExTRI, HTRI, HTRIdb, DoRothEA confidence D; PMID 21466784]
MYC (Myc proto-oncogene protein) induces transcription of PI3 [HTRI, HTRIdb, DoRothEA confidence D; PMID 12695333]
Binding partners, no direction known: CELA1 [HINT, HPRD, SPIKE; PMID 1627147, 8794736]

Intercellular roles and location: ecm, ecm regulator, extracellular, intracellular, ligand, secreted, secreted peptidase inhibitor